MNXR169484: reaction in the MetaNetX namespace

Reaction: reduced [NADPH--hemoprotein reductase] + 1-(9Z-octadecenoyl)-sn-glycero-3-phosphocholine + O2 = oxidized [NADPH--hemoprotein reductase] + 1-[8-hydroxy-(9Z)-octadecenoyl]-sn-glycero-3-phosphocholine + H2O
Not balanced or not checked.

The same reaction in each source database:
- Rhea 50328: 1-(9Z-octadecenoyl)-sn-glycero-3-phosphocholine + reduced [NADPH--hemoprotein reductase] + O2 = 1-[8-hydroxy-(9Z)-octadecenoyl]-sn-glycero-3-phosphocholine + oxidized [NADPH--hemoprotein reductase] + H2O + H(+)
